Organism: Homo sapiens
Source: Wang, function

Members (6):
- DUSP3, DUSP4, DUSP6, DUSP9, INPP5D, INPPL1

Category: phosphatase